Organism: Legionella pneumophila (strain Lens)

Sub-pathway: lipid IV(A) from (3R)-3-hydroxytetradecanoyl-[acyl-carrier-protein] and UDP-N-acetyl-alpha-D-glucosamine
Step 2 of 6: UDP-3-O-acyl-N-acetylglucosamine deacetylase, gene lpxC (lpl2531), UniProt Q5WTJ3, EC 3.5.1.108
  a UDP-3-O-[(3R)-3-hydroxyacyl]-N-acetyl-alpha-D-glucosamine + H2O = a UDP-3-O-[(3R)-3-hydroxyacyl]-alpha-D-glucosamine + acetate [RHEA:67816]
  Cofactors: Zn(2+)
  Function: Catalyzes the hydrolysis of UDP-3-O-myristoyl-N-acetylglucosamine to form UDP-3-O-myristoylglucosamine and acetate, the committed step in lipid A biosynthesis.
  Evidence for the pathway: by sequence model
Step 6 of 6: Tetraacyldisaccharide 4'-kinase, gene lpxK (lpl1782), UniProt Q5WVN3, EC 2.7.1.130
  a lipid A disaccharide + ATP = a lipid IVA + ADP + H(+) [RHEA:67840]
  Evidence for the pathway: by sequence model

Pathway: lipid IV(A) biosynthesis (glycolipid biosynthesis) in Legionella pneumophila (strain Lens).
